MNXR163191: UDP-N-acetyl-beta-L-pneumosamine dehydrogenase

Reaction: UDP-2-acetamido-2,6-dideoxy-beta-L-lyxo-4-hexulose + NADPH = UDP-N-acetyl-beta-L-pneumosamine + NADP(+)
Not balanced or not checked.
Compounds:
- UDP-2-acetamido-2,6-dideoxy-beta-L-lyxo-4-hexulose (MNXM1094403; biggM:udp2aca26ddl4h)
- NADPH (MNXM738702; chebi:57783), C21H26N7O17P3, charge -4, SMILES NC(=O)C1=CN([C@@H]2O[C@H](COP(=O)([O-])OP(=O)([O-])OC[C@H]3O[C@@H](N4C=NC5=C4N=CN=C5N)[C@H](OP(=O)([O-])[O-])[C@@H]3O)[C@@H](O)[C@H]2O)C=CC1
- UDP-N-acetyl-beta-L-pneumosamine (MNXM1094410; biggM:udpacpnma)
- NADP(+) (MNXM5; chebi:58349), C21H25N7O17P3, charge -3, SMILES NC(=O)C1=CC=C[N+]([C@@H]2O[C@H](COP(=O)([O-])OP(=O)([O-])OC[C@H]3O[C@@H](N4C=NC5=C4N=CN=C5N)[C@H](OP(=O)([O-])[O-])[C@@H]3O)[C@@H](O)[C@H]2O)=C1

The same reaction in each source database:
- BiGG UDPAPD_2_p (UDP-N-acetyl-beta-L-pneumosamine dehydrogenase): Nicotinamide adenine dinucleotide phosphate + UDP-N-acetyl-beta-L-pneumosamine = H+ + Nicotinamide adenine dinucleotide phosphate - reduced + UDP-2-acetamido-2,6-dideoxy-beta-L-lyxo-4-hexulose
